Sulfasalazine
Oryctolagus cuniculus, Comparative Toxicogenomics Database, MeSH D012460

Sulfasalazine results in decreased expression of protein:
- MMP2 (PMID 16684522)

Interactions in context:
- Sulfasalazine inhibits the reaction [IL1B protein results in increased expression of and results in increased activity of MMP1 protein] (PMID 16684522)
- Sulfasalazine inhibits the reaction [IL1B protein results in increased expression of and results in increased activity of MMP3 protein] (PMID 16684522)
- Sulfasalazine inhibits the reaction [IL1B protein results in increased expression of and results in increased activity of MMP9 protein] (PMID 16684522)
- Sulfasalazine inhibits the reaction [IL1B protein results in increased expression of MMP1 mRNA] (PMID 16684522)
- Sulfasalazine inhibits the reaction [IL1B protein results in increased expression of MMP2 protein] (PMID 16684522)
- Sulfasalazine inhibits the reaction [IL1B protein results in increased expression of MMP3 mRNA] (PMID 16684522)
- Sulfasalazine inhibits the reaction [IL1B protein results in increased expression of MMP9 mRNA] (PMID 16684522)
- Sulfasalazine inhibits the reaction [IL1B protein results in increased expression of MMP9 protein] (PMID 16684522)
- Sulfasalazine inhibits the reaction [IL1B protein results in increased localization of and results in increased activity of RELA protein] (PMID 16684522)
- Sulfasalazine inhibits the reaction [IL1B protein results in increased phosphorylation of and results in increased degradation of NFKBIA protein] (PMID 16684522)
- Sulfasalazine inhibits the reaction [riddelliine results in increased expression of IL6 mRNA] (PMID 21890516)
- Sulfasalazine results in decreased expression of and results in decreased activity of MMP1 protein (PMID 16684522)
- Sulfasalazine results in decreased expression of and results in decreased activity of MMP3 protein (PMID 16684522)
- Sulfasalazine inhibits the reaction [riddelliine results in increased expression of TNF mRNA] (PMID 21890516)
